SynGO synapse annotation of Ptpn1
Organism: Rattus norvegicus
Type: Gene Ontology causal activity model
Rationale: Figure 3: Effect of PTP1B (PTPN1) inhibition on dendritic protrusions of hippocampal neurons. (H) Quantification of the length of dendritic protrusions shows a significant increase in KO neurons compared to WT neurons. (I) Density of spines does not differ significantly between WT and KO. (J) Quantification of the different morphological types of spines reveals that KO neurons had a significantly reduced proportion of stubby and mushroom spines, and a significantly increased proportion of filopodia-like protrusions, compared to WT neurons. These results agree with those obtained in rat neurons expressing the dominant negative PTP1B(C/S). Figure 4: Analysis of DIV14 hippocampal neurons revealed that 63% of total spines in WT neurons, but only 31% of total spines in KO neurons, contained PSD-95. Authors conclude: "Here we found that impairing the expression of PTP1B in hippocampal neurons, by dominant negative or by gene targeting approaches, increased the proportion of filopodia-like protrusions, a hallmark of an immature stage of synaptogenesis, without affecting the density of total protrusions. Since dendritic protrusions are continuously appearing and disappearing [29,56,57], this result suggests that PTP1B is required for the normal maturation of dendritic spines and likely does not inhibit the turnover and genesis of protrusions". Experimental description: "Figure 3. Effect of PTP1B inhibition on dendritic protrusions. (A-E) Hippocampal neurons from rat embryos were co-transfected at DIV 4 with plasmids encoding Lck-mCherry and GFP, GFP-PTP1Bwt or the dominant negative GFP-PTP1B(C/S)."

Annotated activities:
1. activity of Ptpn1 [cell-based assay, confocal microscopy, knockout: PMID 22844492]
   part of: regulation of postsynapse assembly (occurs in glutamatergic synapse (part of hippocampal formation)) [PMID 22844492]

Gene products: Ptpn1